Regulated entity: ITLN1
Type: protein
Organism: Homo sapiens
Identifier: Q8WWA0
Protein name: Intelectin-1

Curated causal relations that act on it:
- LTF (Lactotransferrin) up-regulates the activity of ITLN1 by binding.
  Evidence (PMID 23921499; Homo sapiens): Intelectin 1 (IntL) is known as a lectin expressed in intestinal epithelia and also as a receptor for an iron-binding protein, lactoferrin (LF).
- PAMPs (stimulus) up-regulates the activity of ITLN1 by binding.
  Evidence (PMID 26148048): Human intelectin-1 (hIntL-1) does not bind known human glycan epitopes but does interact with multiple glycan epitopes found exclusively on microbes: β-linked D-galactofuranose (β-Galf), D-phosphoglycerol-modified glycans, heptoses, D-glycero-D-talo-oct-2-ulosonic acid (KO) and 3-deoxy-D-manno-oct-2-ulosonic acid (KDO).   This ligand selectivity suggests that hIntL-1 functions in microbial surveillance.